An enzyme

## Reaction
  geranyl diphosphate = (-)-bornyl diphosphate

## Reactions in KEGG
  Geranyl diphosphate <=> (-)-Bornyl diphosphate (R10509)

## Substrates
  geranyl diphosphate

## Products
  (-)-bornyl diphosphate

This enzyme is (-)-bornyl diphosphate synthase.
EC 5.5.1.22
Class: Isomerases > Intramolecular lyases > Intramolecular lyases (only sub-subclass identified to date)
Systematic name: (-)-bornyl-diphosphate lyase (ring-opening)
Also called: bornyl pyrophosphate synthase (ambiguous); bornyl pyrophosphate synthetase (ambiguous); (-)-bornyl pyrophosphate cyclase; bornyl diphosphate synthase; geranyl-diphosphate cyclase (ambiguous); (-)-bornyl-diphosphate lyase (decyclizing)

## Comment
  Requires Mg2+. The enzyme from Tanacetum vulgare (tansy) can also use (3S)-linalyl diphosphate or more slowly neryl diphosphate in vitro. The reaction proceeds via isomeration of geranyl diphosphate to (3S)-linalyl diphosphate [3]. The oxygen and phosphorus originally linked to C-1 of geranyl diphosphate end up linked to C-2 of (-)-bornyl diphosphate [4]. cf. EC 5.5.1.8 (+)-bornyl diphosphate synthase.

## History
  EC 5.5.1.22 created 2012

## References
  Croteau R et al. Biosynthesis of monoterpenes: stereochemistry of the coupled isomerization and cyclization of geranyl pyrophosphate to camphane and isocamphane monoterpenes. Arch Biochem Biophys 277:374-81 (1990) PMID:2178556
  Croteau R and Shaskus J. Biosynthesis of monoterpenes: demonstration of a geranyl pyrophosphate:(-)-bornyl pyrophosphate cyclase in soluble enzyme preparations from tansy (Tanacetum vulgare). Arch Biochem Biophys 236:535-43 (1985) PMID:3970524
  Croteau R et al. Stereochemistry at C-1 of geranyl pyrophosphate and neryl pyrophosphate in the cyclization to (+)- and (-)-bornyl pyrophosphate. J Biol Chem 260:5956-62 (1985) PMID:3997807
  Croteau RB et al. Mechanism of the pyrophosphate migration in the enzymatic cyclization of geranyl  and linalyl pyrophosphates to (+)- and (-)-bornyl pyrophosphates. Biochemistry 24:7077-85 (1985) PMID:4084562
  Adam KP and Croteau R. Monoterpene biosynthesis in the liverwort Conocephalum conicum: demonstration of  sabinene synthase and bornyl diphosphate synthase. Phytochemistry 49:475-80 (1998) PMID:9747540
